Organism: Homo sapiens

Receptors in cell-cell communication lists:
1. ESR1 (Estrogen receptor): listed by MetaLinksDB; metabolite inhibition; score 700

Ligand: 1,2-Benzisothiazol-3(2H)-one